A KEGG ortholog group

Name of this ortholog: bactericin
KEGG ortholog K29293
Symbol: entA, cbnBM1, munA
